RALGPS1
Organism: Homo sapiens
Identifier: Q5JS13
Protein name: Ras-specific guanine nucleotide-releasing factor RalGPS1

Regulation collected from pathway and interaction resources:
MYC (Myc proto-oncogene protein) inhibits RALGPS1 [SPIKE; PMID 17093053]
AR (Androgen receptor) regulates transcription of RALGPS1 [HTRIdb; PMID 20610535]
FOXP3 (Forkhead box protein P3) regulates transcription of RALGPS1 [HTRIdb; PMID 20554955]
IRX1 (Iroquois-class homeodomain protein IRX-1) induces transcription of RALGPS1 [SIGNOR; PMID 20440264]
Binding partners, no direction known: GRB2 [HPRD, SPIKE; PMID 10747847, 16189514]

Intercellular roles and location: intracellular, plasma membrane, transmembrane